MNXR200951: reaction in the MetaNetX namespace

Reaction: octadecanoyl-CoA + heptadecasphing-4-enine = N-octadecanoyl-heptadecasphing-4-enine + H(+) + CoA
Mass and charge balanced.
Compounds:
- octadecanoyl-CoA (MNXM1104352; chebi:57394), C39H66N7O17P3S, charge -4, SMILES CCCCCCCCCCCCCCCCCC(=O)SCCNC(=O)CCNC(=O)[C@H](O)C(C)(C)COP(=O)([O-])OP(=O)([O-])OC[C@H]1O[C@@H](N2C=NC3=C2N=CN=C3N)[C@H](O)[C@@H]1OP(=O)([O-])[O-]
- heptadecasphing-4-enine (MNXM45087; chebi:74166), C17H36NO2, charge 1, SMILES CCCCCCCCCCCC/C=C/[C@@H](O)[C@@H]([NH3+])CO
- N-octadecanoyl-heptadecasphing-4-enine (MNXM1129268; chebi:172405), C35H69NO3, charge 0, SMILES CCCCCCCCCCCC/C=C/[C@@H](O)[C@H](CO)NC(=O)CCCCCCCCCCCCCCCCC
- H(+) (MNXM1; mnx:PROTON), H, charge 1, SMILES [H+]
- CoA (MNXM727276; chebi:57287), C21H32N7O16P3S, charge -4, SMILES CC(C)(COP(=O)([O-])OP(=O)([O-])OC[C@H]1O[C@@H](N2C=NC3=C2N=CN=C3N)[C@H](O)[C@@H]1OP(=O)([O-])[O-])[C@@H](O)C(=O)NCCC(=O)NCCS

The same reaction in each source database:
- Rhea 67596: heptadecasphing-4-enine + octadecanoyl-CoA = N-octadecanoyl-heptadecasphing-4-enine + CoA + H(+)
